Organism: Homo sapiens
Source: Vesiclepedia, vesicle

Members (853):
- 2, A2M, AARS1, ABCF1, ABI3, ABI3BP, ACACA, ACAT1, ACAT2, ACLY, ACO1, ACO2, ACOT7, ACTBL2, ACTC1, ACTG1, ACTN1, ACTR1A, ACTR2, ACTR3, ADA, ADAMTS13, ADGRE5, ADK, ADPRH, ADRM1, ADSL, ADSS2, AFP, AGL, AGRN, AHCY, AIFM1, AKR1A1, AKR1B1, AKR7A2, ALB, ALDH16A1, ALDH1A1, ALDH1L1, ALDH9A1, ALDOA, ALDOC, ANGPTL6, ANXA11, ANXA2, ANXA4, ANXA5, ANXA6, ANXA7
- AOX1, AP1B1, AP1G1, AP2A1, AP2B1, AP3B1, AP3D1, APEX1, APOB, APOE, APRT, ARCN1, ARF1, ARF6, ARHGAP17, ARHGAP5, ARHGDIB, ARPC1B, ARPC2, ARPC4, ASL, ASNS, ASS1, ATG3, ATG7, ATIC, ATP1A1, ATP5F1B, ATP6V1B2, B3GNT5, BABAM2, BANF1, BASP1, BHMT, BIN2, BLVRA, BSG, BST2, BTK, BUB3, BZW1, C1QTNF3, C3, C4A, C4B, C5, C9, CAB39, CACYBP, CAD
- CALM1, CALM2, CALM3, CAND1, CAP1, CAPNS1, CAPZA1, CAPZB, CARM1, CARS1, CBR1, CBX3, CCDC88C, CCT2, CCT3, CCT4, CCT5, CCT6A, CCT7, CCT8, CD19, CD22, CD226, CD300A, CD4, CD44, CD48, CD70, CD82, CDH23, CEP152, CFAP69, CFL1, CHADL, CHPF2, CIB1, CKAP5, CKM, CLASP1, CLEC11A, CLIC1, CLTC, CLU, CNDP2, CNOT1, CNP, COL6A1, COL6A2, COL6A3, COLEC10
- COPA, COPB1, COPB2, COPG2, COPS2, COPS3, COPS4, COPS5, COQ6, CORO1A, CORO1C, CP, CPNE1, CPNE3, CPNE5, CPOX, CR1, CR2, CRYZ, CS, CSE1L, CSK, CSNK2A1, CTPS1, CTSD, CTTNBP2, CUBN, CUL2, CUL4B, CYFIP1, CYFIP2, CYRIB, DCTN1, DDB1, DDX17, DDX21, DDX23, DDX39B, DDX3X, DDX5, DDX6, DERA, DHX15, DHX29, DHX36, DHX9, DIAPH1, DIP2B, DKC1, DLST
- DNAH10, DNAJB6, DNM1L, DNM2, DOCK2, DOCK6, DOCK8, DPP4, DPP9, DPYSL2, DPYSL3, DRG1, DYNC1H1, DYNC2H1, ECPAS, EEF1B2, EEF1D, EEF1G, EEF2, EFTUD2, EHD1, EHD3, EHD4, EIF2AK2, EIF2S1, EIF2S3, EIF3A, EIF3B, EIF3C, EIF3D, EIF3E, EIF3F, EIF3H, EIF3K, EIF3L, EIF3M, EIF4A1, EIF4A2, EIF4A3, EIF4G1, EIF5, EML2, ENO1, ENO2, ENO3, ENTPD1, EPB41, EPG5, EPRS1, EPX
- ERAP1, ESYT1, ETF1, ETFA, EXT1, EXT2, EZR, F10, F13A1, F2, F5, FARSA, FARSB, FASN, FAT1, FAT4, FBLN1, FCER2, FERMT3, FGL2, FGR, FKBP4, FLII, FLNA, FLNB, FLOT1, FLOT2, FN1, FRYL, FSCN1, FTH1, FTO, FYN, G6PD, GALK1, GANAB, GAPDH, GARS1, GART, GBA1, GBE1, GCN1, GDI2, GFPT1, GGH, GJB5, GLG1, GLO1, GLUD1, GMPS
- GNA13, GNAI2, GNAS, GNB1, GNB2, GNE, GOLPH3L, GPATCH8, GPI, GPX3, GRB2, GRWD1, GSN, GSTM1, GSTO1, GSTP1, GUCY1B1, GZMM, H1-2, H1-4, H1-5, H2AC4, H2AJ, H2AX, H2AZ1, H2BC1, H2BC13, H2BC17, H2BC9, H3C15, H4C4, HADH, HARS1, HBA2, HBB, HCFC1, HDAC2, HEATR9, HECTD3, HGD, HGFAC, HK1, HLA-A, HLA-C, HLA-DPB1, HLA-DQA1, HLA-DQB1, HLA-DRA, HLA-DRB1, HLA-DRB4
- HMGCS1, HNRNPC, HNRNPD, HNRNPF, HNRNPK, HNRNPL, HNRNPR, HNRNPU, HPRT1, HSP90AA1, HSP90AB1, HSP90B1, HSPA13, HSPA1A, HSPA1B, HSPA1L, HSPA4, HSPA5, HSPA8, HSPA9, HSPB1, HSPBP1, HSPD1, HSPG2, HSPH1, HTT, HUWE1, HYOU1, IARS1, ICAM1, IDH1, IDH2, IDH3A, IGF2R, IGSF3, IGSF8, IL10, IL4I1, ILF2, ILK, IPO11, IPO4, IPO5, IPO7, IQGAP1, IQGAP2, ITGA3, ITGA4, ITGA6, ITGAL
- ITGB1, ITGB2, ITGB3, ITGB7, ITIH2, ITIH3, ITIH4, JUP, KALRN, KARS1, KCNMA1, KIDINS220, KIF5A, KIF5B, KIF5C, KPNA2, KPNB1, KRT1, KRT10, KRT15, KRT19, KRT2, KRT5, KRT8, KRT9, LAMTOR2, LAP3, LARS1, LCK, LCP1, LDB3, LDHA, LDHB, LGALS3BP, LNPEP, LRBA, LRP1, LRRK2, LTA4H, LTF, LY75, LYN, MACROH2A1, MAGEA10, MAN1A1, MAP3K6, MAP7D3, MAPK1, MAPK8IP3, MAPRE2
- MARS1, MAT2A, MCM2, MCM3, MCM4, MCM5, MCM6, MCTS1, MDH2, MECOM, MEP1A, MFGE8, MICAL1, MITD1, MMS19, MPST, MRI1, MS4A1, MSN, MTAP, MTHFD1, MTIF2, MTOR, MTREX, MVD, MVP, MX1, MYBBP1A, MYH10, MYH9, MYL12B, MYL6, MYLK, MYO1C, MYO1G, NAA15, NAGK, NAMPT, NANS, NAP1L1, NAP1L4, NAPA, NAPRT, NARS1, NBEAL2, NCKAP1L, NCL, NEDD4L, NIT2, NMT1
- NOP2, NPEPPS, NRAS, NRBP1, NSF, NT5C, NT5E, OAS3, OGA, OLA1, OLFML3, OSBPL8, OTUB1, OXCT1, P4HB, PA2G4, PABPC1, PAFAH1B1, PAFAH1B2, PAH, PAICS, PARP1, PARP4, PARVB, PBDC1, PBX2, PCNA, PDCD6, PDCD6IP, PDIA3, PDIA6, PDS5A, PECAM1, PEF1, PFAS, PFKM, PFKP, PFN1, PGAM1, PGD, PGK1, PGM1, PHGDH, PIK3R1, PIP4K2A, PKM, PLCG1, PLCG2, PLCH2, PLEC
- PLEKHG3, PLOD1, PLOD3, PLXNB2, PMFBP1, PMPCA, PNN, PNP, POLR2B, POSTN, PPA1, PPAT, PPIA, PPID, PPP1CB, PPP1CC, PPP1R7, PPP2CB, PPP2R1A, PPP2R2A, PRDX1, PRDX2, PRDX3, PREP, PRKAR1A, PRKAR2A, PRKDC, PRMT1, PRMT5, PRPF19, PRPF40A, PRPF8, PRPSAP1, PRPSAP2, PRRC1, PSAT1, PSMA2, PSMA3, PSMA5, PSMA6, PSMA7, PSMB3, PSMB9, PSMC1, PSMC2, PSMC3, PSMC4, PSMC5, PSMC6, PSMD1
- PSMD11, PSMD12, PSMD13, PSMD14, PSMD2, PSMD3, PSMD5, PSMD6, PSME1, PSME2, PSME3, PSMG1, PSMG2, PTPN6, PTPRC, PUM3, PWP2, PYGB, PYGL, QARS1, QSOX1, RAB10, RAB11A, RAB14, RAB1A, RAB1B, RAB21, RAB2A, RAB31, RAB5B, RAB5C, RAB7A, RAB8A, RAB8B, RAC2, RACK1, RAD23B, RALB, RAN, RAP1A, RAP2B, RAP2C, RARS1, RASIP1, RBBP4, RCC2, RELCH, RFTN1, RHOG, RNF213
- RNF40, RNPEP, ROCK1, RPA1, RPL10, RPL10A, RPL12, RPL13, RPL13A, RPL15, RPL17, RPL18, RPL22, RPL27, RPL3, RPL30, RPL4, RPL5, RPL6, RPL7, RPL7A, RPLP0, RPLP2, RPS16, RPS18, RPS2, RPS24, RPS25, RPS26, RPS3, RPS3A, RPS6, RPS8, RPS9, RPSA, RRAS, RRM2, RTCB, RTRAF, RUVBL1, RUVBL2, SARM1, SARS1, SART3, SCAMP3, SCARB1, SCFD1, SCPEP1, SDCBP, SEC24A
- SEC24C, SEC31A, SEPTIN2, SEPTIN6, SEPTIN7, SEPTIN9, SERPINA7, SERPINB9, SERPINC1, SERPINF1, SF3A1, SF3B1, SF3B3, SFPQ, SH2D3A, SHBG, SHMT1, SHMT2, SIPA1L3, SLAMF1, SLC1A4, SLC1A5, SLC2A1, SLC2A14, SLC3A2, SLC43A3, SLC44A1, SLC7A1, SMC1A, SMC3, SNAP23, SND1, SNRNP200, SNRNP40, SNRNP70, SNRPA1, SNRPD1, SNRPD3, SNRPG, SNX2, SNX6, SPG11, SPN, SPTAN1, SPTBN1, SRC, SRGAP2, SRI, SRM, SRP68
- SSB, SSRP1, STAG1, STAG2, STAT1, STIP1, STK26, STOM, STRAP, SUB1, SULT1A1, SYNCRIP, SYNJ1, TAGLN2, TALDO1, TARS1, TCP1, TEP1, TET1, TF, TFRC, TGFB1I1, TGFBI, THBS1, THBS4, THOC2, THOP1, TKFC, TKT, TLN1, TMEM156, TNFAIP2, TNFAIP3, TNIK, TNIP1, TOM1, TOP1, TOP2B, TPI1, TPM1, TPP2, TPR, TRMT6, TSG101, TTN, TTYH3, TUBA1B, TUBA4A, TUBB, TUBB1
- TUBB2B, TUBB4A, TUBB4B, TUBB6, TUBGCP3, TXN, UBA1, UBA52, UBASH3A, UBASH3B, UBE2O, UBR4, UCHL3, UGDH, UROD, USO1, USP14, USP24, USP34, USP39, USP5, USP7, USP9X, VARS1, VASP, VCL, VCP, VIM, VPS13C, VPS35, VPS4B, VTA1, VTN, WARS1, WDFY4, WDR1, WDR12, XPNPEP1, XPO1, XPO7, XPOT, XRCC5, XRCC6, XRN2, YWHAE, YWHAG, YWHAH, YWHAQ, YWHAZ, ZBTB26
- ZNF445, ZNF529, ZW10

Category: Oncosomes